RHEA:11520: monoterpenol beta-glucosyltransferase

Enzyme classification: EC 2.4.1.127, monoterpenol beta-glucosyltransferase
Equation: (-)-menthol + UDP-alpha-D-glucose = (-)-menthyl beta-D-glucoside + UDP + H(+)
Left side:
- (-)-menthol [(−)-menthol]: CHEBI:15409; formula C10H20O, charge 0; SMILES CC(C)[C@@H]1CC[C@@H](C)C[C@H]1O
- UDP-alpha-D-glucose [UDP-α-D-glucose(2−)]: CHEBI:58885; formula C15H22N2O17P2, charge -2; SMILES O=c1ccn([C@@H]2O[C@H](COP(=O)([O-])OP(=O)([O-])O[C@H]3O[C@H](CO)[C@@H](O)[C@H](O)[C@H]3O)[C@@H](O)[C@H]2O)c(=O)[nH]1
Right side:
- (-)-menthyl beta-D-glucoside [(−)-menthyl β-D-glucoside]: CHEBI:15411; formula C16H30O6, charge 0; SMILES CC(C)[C@@H]1CC[C@@H](C)C[C@H]1O[C@@H]1O[C@H](CO)[C@@H](O)[C@H](O)[C@H]1O
- UDP [UDP(3−)]: CHEBI:58223; formula C9H11N2O12P2, charge -3; SMILES O=c1ccn([C@@H]2O[C@H](COP(=O)([O-])OP(=O)([O-])[O-])[C@@H](O)[C@H]2O)c(=O)[nH]1
- H(+) [hydron]: CHEBI:15378; formula H, charge 1; SMILES [H+]
Reaction SMILES (left to right): CC(C)[C@@H]1CC[C@@H](C)C[C@H]1O.O=C1C=CN([C@@H]2O[C@H](COP(=O)([O-])OP(=O)([O-])O[C@H]3O[C@H](CO)[C@@H](O)[C@H](O)[C@H]3O)[C@@H](O)[C@H]2O)C(=O)N1>>CC(C)[C@@H]1CC[C@@H](C)C[C@H]1O[C@@H]1O[C@H](CO)[C@@H](O)[C@H](O)[C@H]1O.O=C1C=CN([C@@H]2O[C@H](COP(=O)([O-])OP(=O)([O-])[O-])[C@@H](O)[C@H]2O)C(=O)N1.[H+]
Status: approved, chemically balanced.
Gene Ontology function: GO:0047219 monoterpenol beta-glucosyltransferase activity
Cross-references: MetaCyc 2.4.1.127-RXN; KEGG R02179
Comment: Published in: Fleuriet, A., Macheix, J.J., Suen, R. and Ibrahim, R.K. Partial purifiction and some properties of a hydroxycinnamoyl glucosyltransferase from tomato fruits. Z. Naturforsch. C: Biosci. 35 (1980) 967–972.
